Flii: innate immunity interactions
Curated in InnateDB. Organism: Mus musculus.

Casp1 interacts with Flii (physical association). anti tag coimmunoprecipitation, epithelial cell, kidney cell line, PMID 23942110
Complex of 4 interactors (physical association). anti bait coimmunoprecipitation, peritoneal macrophage, peritoneum, PMID 23942110
Flii interacts with Myd88 (physical association). anti bait coimmunoprecipitation, fibroblast, embryonic fibroblast cell line, PMID 20400501; affinity chromatography technology, PMID 15952741
Flii interacts with Nxn (physical association). anti tag coimmunoprecipitation, fibroblast, embryonic fibroblast cell line, PMID 20400501; anti bait coimmunoprecipitation, fibroblast, embryonic fibroblast cell line, PMID 20400501
Lrrfip2 interacts with Flii (physical association). anti tag coimmunoprecipitation, epithelial cell, kidney cell line, PMID 23942110